A drug

## Properties
- Formula: C22H39N9O11S
- Exact mass: 637.2490
- Mol weight: 637.67

## Efficacy
- Angiogenesis inhibitor

This drug is Risuteganib (USAN).
KEGG drug D11436

## Comment
- Treatment of diabetic macular edema, choroidal neovascularization and posterior vitreous detachment

## Cross-references
- CAS: 1307293-62-4
- PubChem: 384585413
